One subsystem of Pseudomonas aeruginosa PA14 (BioModels MODEL2205090001), a genome-scale metabolic model of Pseudomonas aeruginosa UCBPP-PA14: 2 reactions and 2 genes.
The model assigns no subsystems; reactions are grouped by the KEGG pathway of their KEGG reaction, so a group may be only a fragment of its pathway.

reaction | equation | compartment | EC | gene rule | PMID
UTP-glucose-1-phosphate uridylyltransferase (irreversible) | D-Glucose 1-phosphate + H+ + UTP => Diphosphate + UDPglucose | cytosol | 2.7.7.9, 2.7.7.64 | PA14_38350 | -
UDPglucose 4-epimerase | UDPglucose <=> UDPgalactose | cytosol | 5.1.3.2 | PA14_11260 | -

Subsystem: Galactose metabolism